Caption: Diagram shows the N-assimilation pathway and enzyme subcellular localizations with the general pattern of expression of genes indicated. Compartments are labeled, and the chloroplast is shown with four membranes. NRT = nitrate transporter, NR = nitrate reductase, NOD = nitric oxide dioxygenase, FNT = formate-nitrite transporter, Fd-NIR = ferredoxin-dependent nitrite reductase, NIR = NADH-dependent nitrite reductase, GS(II/III) = glutamine synthetase, GOGAT = glutamine oxoglutarate aminotransferase, NMO = nitronate monooxygenase. See for PIDs and normalized transcript abundance.
Paper: Transcriptional Orchestration of the Global Cellular Response of a Model Pennate Diatom to Diel Light Cycling under Iron Limitation. Sarah R. Smith, et al. PLoS Genet. 2016 Dec;12(12):e1006490. PMC5156380, F8
Pathway figure: Transcriptional Orchestration of the Global Cellular Response of a Model Pennate Diatom to Diel Light Cycling under Iron Limitation
